MBP: innate immunity interactions
Curated in InnateDB. Organism: Homo sapiens.

APP interacts with MBP (physical association). coimmunoprecipitation, brain, PMID 16049941
MBP physically interacts with SQSTM1 (physical interaction). pull down, epithelial cell, kidney cell line, PMID 14702098